Dtymk (MGI:MGI:108396)
GO-CAM causal activity model. Organism: Mus musculus.

Annotated activities:
- Dtymk has dTMP kinase activity [PMID 8845311]
- Dtymk acts causally upstream of or within dTDP biosynthetic process [PMID 8845311]
- Dtymk acts causally upstream of or within cellular response to growth factor stimulus [PMID 8845311]
- Dtymk acts causally upstream of or within nucleotide biosynthetic process [PMID 8845311]